Reaction: L-tyrosine:D-ribulose-5-phosphate lyase (isonitrile-forming)
KEGG reaction R12150

[Equation]
L-Tyrosine + D-Ribulose 5-phosphate <=> (2S)-3-(4-Hydroxyphenyl)-2-isocyanopropanoate + Hydroxyacetone + Formaldehyde + Orthophosphate + H2O

[Compounds]
H2O (C00001, H2O)
Orthophosphate (C00009, H3PO4)
Formaldehyde (C00067, CH2O)
L-Tyrosine (C00082, C9H11NO3)
D-Ribulose 5-phosphate (C00199, C5H11O8P)
Hydroxyacetone (C05235, C3H6O2)
(2S)-3-(4-Hydroxyphenyl)-2-isocyanopropanoate (C21889, C10H9NO3)

[Pathways]
Biosynthesis of various other secondary metabolites (map00997)

[Enzymes]
L-tyrosine isonitrile synthase (EC 4.1.99.24)

[Orthologs]
L-tyrosine isonitrile synthase (pvcA, K22952)
